MTOR signalling

Organism: Homo sapiens
Source: Reactome R-HSA-165159

Mammalian target of rapamycin (mTOR) is a highly conserved serine/threonine kinase that regulates cell growth and division in response to energy levels, growth signals, and nutrients (Zoncu et al. 2011). Control of mTOR activity is critical for the cell since its dysregulation leads to cancer, metabolic disease, and diabetes (Laplante & Sabatini 2012). In cells, mTOR exists as two structurally distinct complexes termed mTOR complex 1 (mTORC1) and mTOR complex 2 (mTORC2), each one with specificity for different sets of effectors (reviewed in Jhanwar-Uniyal et al. 2019). mTORC1 couples energy and nutrient abundance to cell growth and proliferation by balancing anabolic (protein synthesis and nutrient storage) and catabolic (autophagy and utilization of energy stores) processes. mTORC2 is responsive to growth factor signaling (reviewed in Jhanwar-Uniyal et al. 2019). mTORC1 and mTORC2 cross-talk through AKT and S6K (reviewed in Jhanwar-Uniyal et al. 2019). Rapamycin, the inhibitor of mTOR, inhibits only mTORC1, as the RICTOR subunit of mTORC2 masks the rapamycin-interacting domain of MTOR in mTORC2 (reviewed in Simcox and Lamming 2023).
PMID: 22500797, 31010692, 35316619, 21157483

Parent pathway: Signaling Pathways
Child pathways:
- Energy dependent regulation of mTOR by LKB1-AMPK
- mTORC1-mediated signalling
- Inhibition of TSC complex formation by AKT (PKB)

Steps, following the curated links (steps without a link are placed after those that make their inputs):

(1) Rag dimer formation
RRAGC,RRAGD:GDP + RRAGA, RRAGB:GTP => RagA,B:GTP:RagC,D:GDP
Location: cytosol
Rag proteins are Ras-family GTP-binding proteins. Amino acid nutrient signaling is mediated by the Rag family (Kim & Guan 2009). Mammals express four Rag proteins (RRAGA-D) that form heterodimers. RRAGA (RagA) and RRAGB (RagB) can both form a heterodimer with one of RRAGC (RagC) or RRAGD (RagD), which are functionally redundant (Hirose et al. 1998, Sancak et al. 2008, Schurmann et al. 1995, Sekiguchi et al., 2001). Rag heterodimers containing GTP-bound RagB interact with mTORC1, and amino acids induce the mTORC1-Rag interaction by promoting the loading of RagB with GTP, which enables it to directly interact with the raptor component of mTORC1. RagB mutated to constitutively bind GTP immunoprecipitated raptor and mTOR more strongly than complexes containing wild-type RagB or RagB:GDP. The GDP-bound form of RagC increased the amount of copurifying mTORC1, so that a heterodimer complex of RagB:GTP and RagC:GDP recovered more mTORC1 than any other heterodimer (Sancak et al. 2008). It is not clear how Rag GTPases are regulated by the availability of amino acids (Jung et al. 2010, Betz & Hall 2013). Signalling may start at the cell membrane where specific SLC membrane transport proteins regulate amino acid levels and mTOR activity (Nicklin et al. 2009).
Where:
  RRAGC,RRAGD:GDP = any of RRAGC:GDP, RRAGD:GDP
  RRAGC:GDP = complex of RRAGC, GDP
  RRAGD:GDP = complex of RRAGD, GDP
  RRAGA, RRAGB:GTP = any of RRAGA:GTP, RRAGB:GTP
  RRAGA:GTP = complex of GTP, RRAGA
  RRAGB:GTP = complex of GTP, RRAGB
  RagA,B:GTP:RagC,D:GDP = complex of RRAGC,RRAGD:GDP, RRAGA, RRAGB:GTP
PMID: 19203585, 18497260, 9394008, 11073942, 23361334, 24385483, 7499430
Next: step 3

(2) Formation of Ragulator complex
LAMTOR4 + LAMTOR2 + LAMTOR3 + LAMTOR1 + LAMTOR5 => Ragulator
Location: lysosomal membrane
A complex of LAMTOR1 to 5, known as Ragulator, interacts with Rag GTPases recruiting them to lysosomes, an essential step in mTORC1 activation (Sancak et al. 2010). LAMTOR1 is probably myristoylated and/or palmitoylated to enhance its association with the lysosomal surface, acting as a platform for the other members of the complex. Lamtor1 (Nada et al. 2009) and Lamtor2 (Teis et al. 2006) knockout mice exhibit severe growth retardation, severe defects in intracellular organelle organization and embryonic lethality. Partial reduction of LAMTOR2 in humans leads to reduced height (Bohn et al. 2007).
Where:
  Ragulator = complex of LAMTOR4, LAMTOR2, LAMTOR3, LAMTOR1, LAMTOR5
PMID: 22980980, 19177150, 20381137, 17195838, 12479806
Next: step 3

(3) Ragulator binds Rag dimers
RagA,B:GTP:RagC,D:GDP [cytosol] + Ragulator [lysosomal membrane] => Ragulator:RagA,B:GTP:RagC,D:GDP [lysosomal membrane]
A complex of LAMTOR1-5, known as Ragulator, interacts with Rag GTPases, recruiting them to lysosomes, an essential step in mTORC1 activation by amino acids (Sancak et al. 2010).
Where:
  Ragulator:RagA,B:GTP:RagC,D:GDP = complex of RagA,B:GTP:RagC,D:GDP, Ragulator
PMID: 20381137
Next: step 4

(4) SLC38A9 binds Ragulator:Rag dimers
SLC38A9 + Ragulator:RagA,B:GTP:RagC,D:GDP => Ragulator:RagA,B:GTP:RagC,D:GDP:SLC38A9
Location: lysosomal membrane
The sodium-coupled neutral amino acid transporter 9 (SLC38A9 aka URLC11) is a lysosomal membrane protein mediating the transport of amino acids. It is proposed SLC38A9 acts as an amino acid sensor of the Ragulator and Rag GTPases complexes which are involved in the activation of mTORC1. The serine/threonine kinase mTORC1 regulates cellular homeostasis in response to many stimuli, such as nutrient status (for example via the transport of amino acids by SLC38A9) and energy level. SLC38A9 has been established to be an integral part of the Ragulator:Rag GTPase complex (Rebsamen et al. 2015, Wang et al. 2015, Jung et al. 2015).
Where:
  Ragulator:RagA,B:GTP:RagC,D:GDP:SLC38A9 = complex of SLC38A9, Ragulator:RagA,B:GTP:RagC,D:GDP
PMID: 25567906, 25561175, 25963655
Next: step 5, step 6

(5) Ragulator:Rag dimers:SLC38A9 bind mTORC1
Ragulator:RagA,B:GTP:RagC,D:GDP:SLC38A9 [lysosomal membrane] + MLST8:MTOR:RPTOR [cytosol] => Ragulator:Rag:GNP heterodimers:mTORC1 [lysosomal membrane]
The Ragulator complex on the lysosomal surface binds Rag heterodimers which in turn bind mTORC1 (Sancak et al. 2010).
Where:
  MLST8:MTOR:RPTOR = complex of mTOR, RPTOR, mLst8
  Ragulator:Rag:GNP heterodimers:mTORC1 = complex of Ragulator:RagA,B:GTP:RagC,D:GDP:SLC38A9, MLST8:MTOR:RPTOR
PMID: 20381137
Next: step 8

(6) SLC38A9 transports L-Arg from lysosomal lumen to cytosol
L-Arg [lysosomal lumen] => L-Arg [cytosol]
Catalysed by: Ragulator:RagA,B:GTP:RagC,D:GDP:SLC38A9 [lysosomal membrane], amino acid transmembrane transporter activity (active unit: SLC38A9)
The sodium-coupled neutral amino acid transporter 9 (SLC38A9 aka URLC11) is a lysosomal membrane protein mediating the transport of amino acids, especially L-arginine (Wang et al. 2015). It is proposed SLC38A9 acts as an amino acid sensor of the Ragulator and Rag GTPases complexes which are involved in the activation of mTORC1. The serine/threonine kinase mTORC1 regulates cellular homeostasis in response to many stimuli, such as nutrient status (for example via the transport of amino acids by SLC38A9) and energy level. SLC38A9 has been established to be an integral part of the Ragulator:Rag GTPase complex (Rebsamen et al. 2015, Wang et al. 2015, Jung et al. 2015).
Where:
  L-Arg = L-argininium(1+)
PMID: 25567906, 25561175, 25963655

(7) GTP loading by Rheb
RHEB:GDP [lysosomal membrane] + GTP [cytosol] => GDP [cytosol] + RHEB:GTP [lysosomal membrane]
Rheb is a GTP binding protein that exhibits GTPase activity. GDP is exchanged for GTP in the [Rheb:GDP] complex to form [Rheb:GTP], which binds and activates the mTORC1 complex. The GDP-bound form of Rheb also binds mTORC1 but does not lead to activation. This exchange may be catalysed by an as yet unidentified guanine exchange factor (GEF); the intrinsic exchange activity of Rheb may be sufficient in the absence of a GEF.
Where:
  RHEB:GDP = complex of GDP, Rheb
  RHEB:GTP = complex of GTP, Rheb
PMID: 15755954, 21157483
Follows, from another pathway: RHEB in mTORC1:RHEB:GTP hydrolyses GTP (in Energy dependent regulation of mTOR by LKB1-AMPK)
Next: step 8
Leads on, in another pathway, to: RHEB in mTORC1:RHEB:GTP hydrolyses GTP (in Energy dependent regulation of mTOR by LKB1-AMPK)

(8) Formation of active mTORC1 complex
Ragulator:Rag:GNP heterodimers:mTORC1 + RHEB:GTP => Active mTORC1 complex
Location: lysosomal membrane
One of the two functional complexes formed by mTOR kinase is mTORC1 (mammalian TOR complex 1), which consists of MTOR, and at least two other proteins: RPTOR (Raptor, Regulated Associated Protein of mTOR) and MLST8. RPTOR serves as a scaffolding protein to bridge the interaction between mTOR and its substrates, defining the substrate specificity of mTORC1 (Dunlop et al. 2008). MLST8 enhances the association of mTOR with RPTOR. The complex is activated by association with RHEB, a small guanosine triphosphate (GTP)-binding protein that potently activates the protein kinase activity of mTORC1 in vivo (Long et al. 2005, Sarbassov et al. 2005) and in vitro (Sancak et al. 2007). Rheb interacts with and activates mTORC1 (reviewed in Laplante & Sabatini 2009, Wang & Proud 2011) and is necessary for the activation of mTORC1 by all signals. Besides binding directly to mTOR, RHEB can bind RPTOR and MLST8 (Hara et al. 2002, Inoki et al. 2005). RHEB-GTP charging does not promote the RHEB:mTOR interaction, but GTP-charged RHEB is required for activation of mTOR catalytic activity (Avruch et al. 2009). Studies in fission yeast strongly suggest that RHEB must bind mTOR for activation of catalytic activity (Urano et al. 2005) and this has also been demonstrated in mammals (Sancak et al. 2007) though this has been questioned (Wang & Proud 2011). It is unclear whether active mTORC1 remains bound to Rheb or, alternatively, once activated, can dissociate from Rheb. mTORC1 activity has been reported at many cellular localizations but some of these reports may be identifying mTOR as part of mTORC2. mTORC1 is predominantly lysosomal, though under amino acid starvation conditions it exhibits a diffuse, cytoplasmic distribution. It may have different functions when active in the cytoplasm. mTORC1 associates with the general translation initiation complex eIF3 and phosphorylates the translation inhibitor 4E-BP upon stimulation by growth factors and nutrients, promoting translation initiation (Proud 2009, Sonenberg & Hinnebusch 2009). These events presumably take place in the cytoplasm (Betz & Hall 2013).
Where:
  Active mTORC1 complex = complex of Ragulator:Rag:GNP heterodimers:mTORC1, RHEB:GTP
PMID: 15854902, 19272448, 19143636, 19239892, 24385483, 21138990, 19143637, 19812304, 15755954, 12150926, 16262791, 17386266, 16226444
Next: step 15, step 12
Leads on, in another pathway, to: Rheb in the MTORC1 complex hydrolyses GTP (in Macroautophagy); Phosphorylation of 4E-BP1 by activated mTORC1 (in mTORC1-mediated signalling); mTORC1 phosphorylation of RPS6KB1 (S6K) (in mTORC1-mediated signalling)

(9) miR-142-3p expression is inhibited by mTORC1
MIR142 gene [nucleoplasm] => miR-142-3p RISC [cytosol]
Inhibited by: Active mTORC1 complex [lysosomal membrane]
Plasma level of miR-142-3p is reduced in patients with tuberous sclerosis, which is caused by germline loss-of-function mutations in the subunits TSC1 or TSC2 of the mTORC1 inhibiting TSC complex and is characterized by increased activation of mTORC1 (Trelinska et al. 2016). Treating tuberous sclerosis patients with mTORC1 inhibitor everolimus leads to increase in the plasma level of miR-142-3p (Trelinska et al. 2016). The level of miR-142-3p is lower in mouse embryonic fibroblasts (MEFs) knockout for the Tsc2 gene (Zhao et al. 2024). miR-142-3p levels in both Tsc2-/- MEFs and Tsc2-/- mouse kidneys increase upon treatment with the mTORC1 inhibitor rapamycin (Zhao et al. 2024). The mTORC1-mediated repression of miR-142-3p expression in Tsc2-/- MEFs is dependent on DNA methylation and can be alleviated by decitabine, an inhibitor of DNA methyltransferase DNMT1 (Zhao et al. 2024).
Where:
  miR-142-3p RISC = any of miR-142-3p Endonucleolytic RISC, miR-142-3p Nonendonucleolytic RISC
  miR-142-3p Endonucleolytic RISC = complex of TNRC6 (GW182), MOV10, miR-142-3p Endonucleolytic Minimal RISC
  TNRC6 (GW182) = any of TNRC6A, TNRC6B, TNRC6C
  miR-142-3p Endonucleolytic Minimal RISC = complex of AGO2, miR-142-3p (MIR142)
  miR-142-3p Nonendonucleolytic RISC = complex of TNRC6 (GW182), MOV10, Argonaute1/3/4: miR-142-3p
  Argonaute1/3/4: miR-142-3p = complex of Nonendonucleolytic Argonaute, miR-142-3p (MIR142)
  Nonendonucleolytic Argonaute = any of AGO1, AGO3, AGO4
PMID: 39333852, 27680012

(10) miR-142-3p RISC binds AKT1S1 mRNA
AKT1S1 mRNA + miR-142-3p RISC => AKT1S1 mRNA:miR-142-3p-RISC
Location: cytosol
MicroRNA miR-142-3p is predicted to bind 3'UTR of both mouse and human AKT1S1 mRNA (Zhao et al. 2024), and biotinylated human miR-142-3p pulls down AKT1S1 mRNA in human breast carcinoma cell line MCF7 (Wang et al. 2023). miR-142-3p reduces the activity of the luciferase reporter containing 3'UTR of AKT1S1 mRNA, which is dependent on the presence of the predicted miR-142-3p binding site (Menegatti et al. 2022; Zhao et al. 2024).
Where:
  AKT1S1 mRNA:miR-142-3p-RISC = complex of AKT1S1 mRNA, miR-142-3p RISC
PMID: 39333852, 37292828, 36291816
Next: step 11

(11) AKT1S1 mRNA translation is inhibited by miR-142-3p
AKT1S1 mRNA => AKT1S1
Location: cytosol
Inhibited by: AKT1S1 mRNA:miR-142-3p-RISC (active unit: miR-142-3p RISC)
MicroRNA miR-142-3p is predicted to bind 3'UTR of both mouse and human AKT1S1 mRNA (Zhao et al. 2024), and biotinylated human miR-142-3p pulls down AKT1S1 mRNA in human breast carcinoma cell line MCF7 (Wang et al. 2023). miR-142-3p reduces the activity of the luciferase reporter containing 3'UTR of AKT1S1 mRNA, which is dependent on the presence of the predicted miR-142-3p binding site (Menegatti et al. 2022; Zhao et al. 2024). In mouse embryonic fibroblasts (MEFs), miR-142-3p decreases both mRNA and protein levels of Akt1s1 (Zhao et al. 2024). Similarly, injection of human miR-142-3p into mouse liver leads to reduction in Akt1s1 mRNA level (Wang et al. 2023). MIR142 is mutated in ~20% of diffuse large B-cell lymphoma tumors DLBCL) and AKT1S1 was identified as miR-142-3p target in human DLBCL (Menegatti et al. 2022).
PMID: 39333852, 37292828, 36291816
Next: step 12, step 14

(12) AKT1S1 (PRAS40) binds mTORC1
Active mTORC1 complex [lysosomal membrane] + AKT1S1 [cytosol] => mTORC1:RHEB:GTP:AKT1S1 [lysosomal membrane]
AKT1S1 (PRAS40, proline-rich AKT/PKB substrate 40 kDa) is an mTORC1 accessory protein that binds the mTORC1 complex through direct interaction with its RAPTOR component (Wang et al. 2007: endogenous human protein in human embryonic kidney cell line HEK293) and with the mTOR kinase (Yang et al. 2018). The interaction with mTOR is induced under conditions that inhibit mTOR signalling, such as nutrient or serum deprivation or mitochondrial metabolic inhibition. AKT1S1 binding suppresses mTORC1-mediated phosphorylation of S6K1 and 4E-BP1 (Sancak et al. 2007, Vander Haar et al. 2008, Oshiro et al. 2007) by preventing binding of mTORC1 substrates to mTORC1 (Wang et al. 2007). AKT1S1 suppresses constitutive activation of mTORC1 in cells lacking TSC2. AKT1S1 silencing inactivates insulin-receptor substrate-1 (IRS-1) and AKT, and uncouples the response of mTOR to AKT signals. Furthermore, AKT1S1 phosphorylation by AKT and association with 14-3-3, a cytosolic anchor protein, are crucial for insulin to stimulate mTOR (Sancak et al. 2007, Vander Haar et al. 2008). PRAS40 is also a substrate of the mTORC1 complex (Kovacina et al. 2003, Oshiro et al. 2007).
Where:
  mTORC1:RHEB:GTP:AKT1S1 = complex of Active mTORC1 complex, AKT1S1
PMID: 17510057, 17277771, 17386266, 17517883, 29236692, 12524439
Next: step 13

(13) Activated AKT phosphorylates AKT1S1 (PRAS40)
mTORC1:RHEB:GTP:AKT1S1 [lysosomal membrane] + ATP [cytosol] => ADP [cytosol] + Active mTORC1 complex [lysosomal membrane] + p-T246-AKT1S1 [cytosol]
Catalysed by: Active AKT [cytosol], protein serine/threonine kinase activity (active unit: Active AKT) (EC 2.7.11.-)
AKT1 phosphorylates AKT1S1 (PRAS40, Proline Rich Akt Substrate 40 kDa) at Thr-246 (Kovacina et al. 2003; Sancak et al. 2007; Oshiro et al. 2007; Vander Haar et al. 2007; Wang et al. 2008; Mi et al. 2015). AKT1S1 is an inhibitory accessory protein of mTORC1. Phosphorylation of AKT1S1 by AKT releases the inhibition of mTORC1.
Mice engineered to express AKT1S1 T246A mutant in the basal keratinocytes of epidermis are resistant to epidermal tumorigenesis induced by the treatment with the tumor promoter TPA (12-O-tetradecanoyl-phorbol-13-acetate) and show persistent association of AKT1S1 T246A with the mTORC1 complex, even under mTOR signaling activating conditions (Rho et al. 2016).
AKT2 also phosphorylates AKT1S1 (Kovacina et al. 2003; Quambusch et al. 2021), as does AKT3 (Madhunapantula et al. 2007; Sun et al. 2020).
Where:
  p-T246-AKT1S1: with O-phospho-L-threonine at 246
  Active AKT = any of p-T308,S473-AKT1, p-T309,S474-AKT2, p-T305,S472-AKT3
  p-T308,S473-AKT1: with O-phospho-L-threonine at 308, O-phospho-L-serine at 473
  p-T309,S474-AKT2: with O-phospho-L-threonine at 309, O-phospho-L-serine at 474
  p-T305,S472-AKT3: with O-phospho-L-threonine at 305, O-phospho-L-serine at 472
PMID: 27349859, 25961827, 17440074, 34489430, 31692069, 17386266, 17277771, 18372248, 17517883, 12524439
Follows, from another pathway: PDPK1 phosphorylates AKT at T308 (in SARS-CoV-2 targets host intracellular signalling and regulatory pathways)
Next: step 15
Leads on, in another pathway, to: Phosphorylation of 4E-BP1 by activated mTORC1 (in mTORC1-mediated signalling); mTORC1 phosphorylation of RPS6KB1 (S6K) (in mTORC1-mediated signalling)

(14) PGK1 phosphorylates AKT1S1
ATP + AKT1S1 => ADP + p-T246-AKT1S1
Location: cytosol
Catalysed by: PGK1 complex, protein serine/threonine kinase activity (active unit: PGK1) (EC 2.7.11.-)
Phosphoglycerate kinase 1 (PGK1) can act as a protein serine/threonine kinase that, under normoxia conditions, phosphorylates AKT1S1 (PRAS40) on threonine residue T246, which suppresses autophagy-mediated cell death and promotes cellular proliferation (Zhang et al. 2022).
Where:
  PGK1 complex = complex of PGK1, Mg2+
PMID: 35058442
Next: step 15

(15) mTORC1 phosphorylates AKT1S1
2 ATP + p-T246-AKT1S1 => p-S183,S221,T246-AKT1S1 + 2 ADP
Location: cytosol
Catalysed by: Active mTORC1 complex [lysosomal membrane], protein serine/threonine kinase activity (active unit: mTOR) (EC 2.7.11.-)
AKT1S1 (PRAS40) is phosphorylated by AKT at Thr246, which leads to the binding of YWHAB (14-3-3 beta) (Zhang et al. 2002, Kovacina et al. 2003). AKT1S1 is phosphorylated at Ser183 (Oshiro et al. 2007; Wang et al. 2008; Yun et al. 2016) and Ser221 (Wang et al. 2008; Yun et al. 2016) by the mTORC1 complex, which further inhibits the association of AKT1S1 with the mTORC1 complex and promotes binding to YWHAB (Oshiro et al. 2007; Wang et al. 2008). The mTORC1 complex was also reported to phosphorylate AKT1S1 on Ser212, but phosphorylation at this site does not appear to be functionally significant (Wang et al. 2008). Sequestration of AKT1S1 by YWHAB facilitates binding of the mTORC1 complex to its substrates, such as RPS6KB1 and 4E-BP1 (Wang et al. 2012). Phosphorylation of AKT1S1 by the mTORC1 complex has been reported to regulate formation of immunoproteasomes (Yun et al. 2016).
AKT1S1 shuttles between the cytosol and the nucleus (Havel et al. 2015). In the nucleus, AKT1S1 phosphorylated at Thr246 and Ser221 binds to the nuclear protein RPL11 and may participate in the RPL11-MDM2-TP53 nucleolar stress response pathway (Havel et al. 2015).
Excessive phosphorylation of AKT1S1 by AKT and mTORC1 may contribute to pathological myocardial hypertrophy (Völkers et al. 2013).
Where:
  p-S183,S221,T246-AKT1S1: with O-phospho-L-serine at 183, O-phospho-L-threonine at 246, O-phospho-L-serine at 221
PMID: 26876939, 12151408, 23842089, 18372248, 24704832, 17517883, 12524439
Next: step 16

(16) Phosphorylated AKT1S1 binds YWHAB
p-S183,S221,T246-AKT1S1 [cytosol] + YWHAB [cytosol] => p-S183,S221,T246-AKT1S1:YWHAB [lysosomal membrane]
AKT1S1 (PRAS40) phosphorylation by AKT at Thr246, or at Ser183 by mTORC1, leads to the binding of YWHAB (14-3-3 beta) (Zhang et al. 2002, Kovacina et al. 2003, Oshiro et al. 2007). As AKT1S1 suppresses mTORC1 phosphorylation of physiological substrates S6K1 and 4E-BP1 (Oshiro et al. 2007) binding of YWHAB is proposed to relieve this inhibition (Wang et al. 2012).
Where:
  p-S183,S221,T246-AKT1S1:YWHAB = complex of p-S183,S221,T246-AKT1S1, YWHAB
PMID: 12151408, 17517883, 12524439

Genes (sub-pathways included) (52): AGO1, AGO2, AGO3, AGO4, AKT1, AKT1S1, AKT2, AKT3, CAB39, CAB39L, EEF2K, EIF4B, EIF4E, EIF4EBP1, EIF4G1, FKBP1A, LAMTOR1, LAMTOR2, LAMTOR3, LAMTOR4, LAMTOR5, MIR142, MLST8, MOV10, MTOR, PGK1, PPM1A, PRKAA1, PRKAA2, PRKAB1, PRKAB2, PRKAG1, PRKAG2, PRKAG3, RHEB, RPS6, RPS6KB1, RPTOR, RRAGA, RRAGB, RRAGC, RRAGD, SLC38A9, STK11, STRADA, STRADB, TNRC6A, TNRC6B, TNRC6C, TSC1, TSC2, YWHAB